MNXR187062: reaction in the MetaNetX namespace

Reaction: alpha-D-glucosamine 6-phosphate + [Pyruvate kinase] phosphate = 2 H(+) + glucosamine 1,6-diphosphate + Myosin light chain
Mass and charge balanced.
Compounds:
- alpha-D-glucosamine 6-phosphate (MNXM1104065; chebi:75989), C6H13NO8P, charge -1, SMILES [NH3+][C@@H]1[C@@H](O)[C@H](O)[C@@H](COP(=O)([O-])[O-])O[C@@H]1O
- [Pyruvate kinase] phosphate (MNXM93070; keggC:C03808), C4H7N2O6P*2, charge 0, SMILES [*]NC(=O)[C@H](COP(=O)(O)O)NC([*])=O
- H(+) (MNXM1; mnx:PROTON), H, charge 1, SMILES [H+]
- glucosamine 1,6-diphosphate (MNXM55168; metacycM:CPD0-1096), C6H12NO11P2, charge -3, SMILES [NH3+][C@H]1[C@H](OP(=O)([O-])[O-])O[C@H](COP(=O)([O-])[O-])[C@@H](O)[C@@H]1O
- Myosin light chain (MNXM96087; keggC:C01003), C4H6N2O3*2, charge 0, SMILES [*]NC(=O)[C@H](CO)NC([*])=O

The same reaction in each source database:
- ModelSEED rxn46767: D-Glucosamine phosphate + [Pyruvate kinase] phosphate = Myosin light chain + glucosamine-1,6-diphosphate
